Relations of Homo sapiens MIR4753 in Comparative Toxicogenomics Database, through Pathway Commons

MIR4753 is affected by sodium arsenite [PMID 28972549].